Ciprofloxacin (cpd03173) in ModelSEED biochemistry

formula C17H18FN3O3, charge 0, mass 330.0; SMILES O=C([O-])c1cn(C2CC2)c2cc(N3CC[NH2+]CC3)c(F)cc2c1=O; InChIKey MYSWGUAQZAJSOK-UHFFFAOYSA-N

Synonyms: 1-cyclopropyl-6-fluoro-1,4-dihydro-4-oxo-7-(1-piperazinyl)-3-quinolinecarboxylic acid; 1-cyclopropyl-6-fluoro-4-oxo-7-(piperazin-1-yl)-1,4-dihydroquinoline-3-carboxylic acid; 1-cyclopropyl-6-fluoro-4-oxo-7-piperazin-1-ylquinoline-3-carboxylic acid; Cipro; Ciproxan

KEGG C05349; MetaCyc CPD-12843

Formed in:
- H2O [inside] + ATP [inside] + Ciprofloxacin [inside] => ADP [inside] + Phosphate [inside] + H+ [inside] + Ciprofloxacin [outside] (rxn18714, EC 3.6.3.44)
- H+ [outside] + Ciprofloxacin [inside] <=> H+ [inside] + Ciprofloxacin [outside] (rxn30470)
- Ciprofloxacin [outside] <=> Ciprofloxacin [inside] (rxn30471)